Pathway figure: Bidirectional signaling between BTLA and HVEM
Paper: Roles of BTLA in Immunity and Immune Disorders. Zhaochen Ning, et al. Front Immunol. 2021;12:654960. PMC8043046, F1
Text mining of the figure suggests these Homo sapiens genes: NFKB1, NFKB2, REL, RELA, RELB, TNFRSF14, BTLA, TRA, TRB, TRD, TRG, GRB2, PTPN6, PTPN11, PIK3CA, PIK3CG, PIK3R3, PIK3R4, PIK3CB, PIK3CD, PIK3R5, PIK3R6

Caption: Bidirectional signaling between BTLA and HVEM. Engagement of BTLA leads to SHP-1 and SHP-2 recruitment in T cells, thereby downregulating TCR signaling and delivering inhibitory signals. The Grb-2 association motif binds to Grb-2, leading to the recruitment of PI3K protein subunit p85 and the stimulation of the PI3K signaling pathway. Additionally, BTLA/HVEM signaling is bidirectional. BTLA/HVEM engagement induces HVEM-mediated NF-κB activation in antigen-presenting cells, thus providing proinflammatory and pro-survival signals.
